Caption: Regulation of β-amyloid production pathway and its epigenetic alterations. The deregulation of some miRNAs and some epigenetic modifications increase the production, secretion, and accumulation of β-amyloid. Furthermore, some long non-coding RNAs (lncRNA), such as lncRNA-51A, lncRNA-BC1, lncRNA-17A and lncRNA-BACE-AS are involved in the overproduction of β-amyloid. Pink and blue arrows indicate an increase and decrease of expression, respectively. AD: Alzheimer disease; APP: β-amyloid precursor protein; lncRNA: Long non-coding RNAs; miRNA: MicroRNA.
Paper: Epigenetic basis of Alzheimer disease. Angeles C Tecalco-Cruz, et al. World J Biol Chem. 2020 Sep 27;11(2):62-75. PMC7520642, F3
Pathway figure: Beta-amyloid production pathway and its epigenetic alterations
